L-histidine biosynthesis in Nicotiana tabacum (Common tobacco)

Class: Amino-acid biosynthesis

Sub-pathway: L-histidine from 5-phospho-alpha-D-ribose 1-diphosphate
Step 7 of 9: Histidinol-phosphate aminotransferase, chloroplastic, gene HPA, UniProt O82030, EC 2.6.1.9
  L-histidinol phosphate + 2-oxoglutarate = 3-(imidazol-4-yl)-2-oxopropyl phosphate + L-glutamate [RHEA:23744]
  Cofactors: pyridoxal 5'-phosphate
  Location: Plastid, chloroplast
